OptFlux repository model iMG746: Glutamine Metabolism
Organism: an organism that the file does not name
7 reactions and 11 genes.

1. NAD synthase nh3 (NADS1), EC 6.3.1.5, 6.3.5.1
   ATP + Deamino-NAD + Ammonium → AMP + H + Nicotinamide-adenine-dinucleotide + Diphosphate  (cytoplasm)
   Genes: Mbar_A0269 or Mbar_A2320

2. glutamine synthetase (GLNS), EC 6.3.1.2
   ATP + L-Glutamate + Ammonium ⇌ ADP + L-Glutamine + H + Phosphate  (cytoplasm)
   Genes: Mbar_A0666 or Mbar_A2180

3. glutamyl tRNA Gln amidotransferase (GLNTRAT), EC 6.3.5.7
   ATP + L-Glutamine + L-Glutamyl-tRNA-Gln + H2O → ADP + L-Glutaminyl-tRNA-Gln + L-Glutamate + H + Phosphate  (cytoplasm)
   Genes: Mbar_A0882 and Mbar_A0883 and Mbar_A0884 and Mbar_A2389

4. Glutamyl tRNA synthetase (GLUTRS), EC 6.1.1, 6.1.1.17, 6.1.1.24
   ATP + L-Glutamate + tRNA-Glu → AMP + L-Glutamyl-tRNA-Glu + Diphosphate  (cytoplasm)
   Genes: Mbar_A1470

5. Glutamyl tRNA synthetase Gln (GLUTRS_Gln_)
   ATP + L-Glutamate + tRNA-Gln → AMP + L-Glutamyl-tRNA-Gln + Diphosphate  (cytoplasm)
   Genes: Mbar_A1470

6. GMP synthase (GMPS2), EC 6.3.5.2
   ATP + L-Glutamine + H2O + Xanthosine-5-phosphate → AMP + L-Glutamate + GMP + 2 H + Diphosphate  (cytoplasm)
   Genes: Mbar_A0919 and Mbar_A1178

7. NAD synthase glutamine hydrolysing (NADS2), EC 6.3.5.1
   ATP + Deamino-NAD + L-Glutamine + H2O → AMP + L-Glutamate + H + Nicotinamide-adenine-dinucleotide + Diphosphate  (cytoplasm)
   Genes: Mbar_A0269 or Mbar_A2320